Panobinostat (part 9 of 11)
Homo sapiens, Comparative Toxicogenomics Database, MeSH D000077767

- [NOG protein co-treated with Panobinostat co-treated with dorsomorphin co-treated with 4-(5-benzo(1,3)dioxol-5-yl-4-pyridin-2-yl-1H-imidazol-2-yl)benzamide] results in increased expression of SCNN1A mRNA (PMID 27188386)
- [NOG protein co-treated with Panobinostat co-treated with dorsomorphin co-treated with 4-(5-benzo(1,3)dioxol-5-yl-4-pyridin-2-yl-1H-imidazol-2-yl)benzamide] results in increased expression of SCNN1G mRNA (PMID 27188386)
- [NOG protein co-treated with Panobinostat co-treated with dorsomorphin co-treated with 4-(5-benzo(1,3)dioxol-5-yl-4-pyridin-2-yl-1H-imidazol-2-yl)benzamide] results in increased expression of SCRG1 mRNA (PMID 27188386)
- [NOG protein co-treated with Panobinostat co-treated with dorsomorphin co-treated with 4-(5-benzo(1,3)dioxol-5-yl-4-pyridin-2-yl-1H-imidazol-2-yl)benzamide] results in increased expression of SDC4 mRNA (PMID 27188386)
- [NOG protein co-treated with Panobinostat co-treated with dorsomorphin co-treated with 4-(5-benzo(1,3)dioxol-5-yl-4-pyridin-2-yl-1H-imidazol-2-yl)benzamide] results in increased expression of SEC24D mRNA (PMID 27188386)
- [NOG protein co-treated with Panobinostat co-treated with dorsomorphin co-treated with 4-(5-benzo(1,3)dioxol-5-yl-4-pyridin-2-yl-1H-imidazol-2-yl)benzamide] results in increased expression of SELENOI mRNA (PMID 27188386)
- [NOG protein co-treated with Panobinostat co-treated with dorsomorphin co-treated with 4-(5-benzo(1,3)dioxol-5-yl-4-pyridin-2-yl-1H-imidazol-2-yl)benzamide] results in increased expression of SELENOP mRNA (PMID 27188386)
- [NOG protein co-treated with Panobinostat co-treated with dorsomorphin co-treated with 4-(5-benzo(1,3)dioxol-5-yl-4-pyridin-2-yl-1H-imidazol-2-yl)benzamide] results in increased expression of SEMA3C mRNA (PMID 27188386)
- [NOG protein co-treated with Panobinostat co-treated with dorsomorphin co-treated with 4-(5-benzo(1,3)dioxol-5-yl-4-pyridin-2-yl-1H-imidazol-2-yl)benzamide] results in increased expression of SEMA3E mRNA (PMID 27188386)
- [NOG protein co-treated with Panobinostat co-treated with dorsomorphin co-treated with 4-(5-benzo(1,3)dioxol-5-yl-4-pyridin-2-yl-1H-imidazol-2-yl)benzamide] results in increased expression of SEPTIN6 mRNA (PMID 27188386)
- [NOG protein co-treated with Panobinostat co-treated with dorsomorphin co-treated with 4-(5-benzo(1,3)dioxol-5-yl-4-pyridin-2-yl-1H-imidazol-2-yl)benzamide] results in increased expression of SERPINB9 mRNA (PMID 27188386)
- [NOG protein co-treated with Panobinostat co-treated with dorsomorphin co-treated with 4-(5-benzo(1,3)dioxol-5-yl-4-pyridin-2-yl-1H-imidazol-2-yl)benzamide] results in increased expression of SEZ6 mRNA (PMID 27188386)
- [NOG protein co-treated with Panobinostat co-treated with dorsomorphin co-treated with 4-(5-benzo(1,3)dioxol-5-yl-4-pyridin-2-yl-1H-imidazol-2-yl)benzamide] results in increased expression of SFMBT2 mRNA (PMID 27188386)
- [NOG protein co-treated with Panobinostat co-treated with dorsomorphin co-treated with 4-(5-benzo(1,3)dioxol-5-yl-4-pyridin-2-yl-1H-imidazol-2-yl)benzamide] results in increased expression of SFN mRNA (PMID 27188386)
- [NOG protein co-treated with Panobinostat co-treated with dorsomorphin co-treated with 4-(5-benzo(1,3)dioxol-5-yl-4-pyridin-2-yl-1H-imidazol-2-yl)benzamide] results in increased expression of SGK3 mRNA (PMID 27188386)
- [NOG protein co-treated with Panobinostat co-treated with dorsomorphin co-treated with 4-(5-benzo(1,3)dioxol-5-yl-4-pyridin-2-yl-1H-imidazol-2-yl)benzamide] results in increased expression of SGPP1 mRNA (PMID 27188386)
- [NOG protein co-treated with Panobinostat co-treated with dorsomorphin co-treated with 4-(5-benzo(1,3)dioxol-5-yl-4-pyridin-2-yl-1H-imidazol-2-yl)benzamide] results in increased expression of SGPP2 mRNA (PMID 27188386)
- [NOG protein co-treated with Panobinostat co-treated with dorsomorphin co-treated with 4-(5-benzo(1,3)dioxol-5-yl-4-pyridin-2-yl-1H-imidazol-2-yl)benzamide] results in increased expression of SH3KBP1 mRNA (PMID 27188386)
- [NOG protein co-treated with Panobinostat co-treated with dorsomorphin co-treated with 4-(5-benzo(1,3)dioxol-5-yl-4-pyridin-2-yl-1H-imidazol-2-yl)benzamide] results in increased expression of SHB mRNA (PMID 27188386)
- [NOG protein co-treated with Panobinostat co-treated with dorsomorphin co-treated with 4-(5-benzo(1,3)dioxol-5-yl-4-pyridin-2-yl-1H-imidazol-2-yl)benzamide] results in increased expression of SIK1 mRNA (PMID 27188386)
- [NOG protein co-treated with Panobinostat co-treated with dorsomorphin co-treated with 4-(5-benzo(1,3)dioxol-5-yl-4-pyridin-2-yl-1H-imidazol-2-yl)benzamide] results in increased expression of SIX1 mRNA (PMID 27188386)
- [NOG protein co-treated with Panobinostat co-treated with dorsomorphin co-treated with 4-(5-benzo(1,3)dioxol-5-yl-4-pyridin-2-yl-1H-imidazol-2-yl)benzamide] results in increased expression of SKAP2 mRNA (PMID 27188386)
- [NOG protein co-treated with Panobinostat co-treated with dorsomorphin co-treated with 4-(5-benzo(1,3)dioxol-5-yl-4-pyridin-2-yl-1H-imidazol-2-yl)benzamide] results in increased expression of SLC16A1 mRNA (PMID 27188386)
- [NOG protein co-treated with Panobinostat co-treated with dorsomorphin co-treated with 4-(5-benzo(1,3)dioxol-5-yl-4-pyridin-2-yl-1H-imidazol-2-yl)benzamide] results in increased expression of SLC16A4 mRNA (PMID 27188386)
- [NOG protein co-treated with Panobinostat co-treated with dorsomorphin co-treated with 4-(5-benzo(1,3)dioxol-5-yl-4-pyridin-2-yl-1H-imidazol-2-yl)benzamide] results in increased expression of SLC18B1 mRNA (PMID 27188386)
- [NOG protein co-treated with Panobinostat co-treated with dorsomorphin co-treated with 4-(5-benzo(1,3)dioxol-5-yl-4-pyridin-2-yl-1H-imidazol-2-yl)benzamide] results in increased expression of SLC19A3 mRNA (PMID 27188386)
- [NOG protein co-treated with Panobinostat co-treated with dorsomorphin co-treated with 4-(5-benzo(1,3)dioxol-5-yl-4-pyridin-2-yl-1H-imidazol-2-yl)benzamide] results in increased expression of SLC1A3 mRNA (PMID 27188386)
- [NOG protein co-treated with Panobinostat co-treated with dorsomorphin co-treated with 4-(5-benzo(1,3)dioxol-5-yl-4-pyridin-2-yl-1H-imidazol-2-yl)benzamide] results in increased expression of SLC24A3 mRNA (PMID 27188386)
- [NOG protein co-treated with Panobinostat co-treated with dorsomorphin co-treated with 4-(5-benzo(1,3)dioxol-5-yl-4-pyridin-2-yl-1H-imidazol-2-yl)benzamide] results in increased expression of SLC25A12 mRNA (PMID 27188386)
- [NOG protein co-treated with Panobinostat co-treated with dorsomorphin co-treated with 4-(5-benzo(1,3)dioxol-5-yl-4-pyridin-2-yl-1H-imidazol-2-yl)benzamide] results in increased expression of SLC25A16 mRNA (PMID 27188386)
- [NOG protein co-treated with Panobinostat co-treated with dorsomorphin co-treated with 4-(5-benzo(1,3)dioxol-5-yl-4-pyridin-2-yl-1H-imidazol-2-yl)benzamide] results in increased expression of SLC2A3 mRNA (PMID 27188386)
- [NOG protein co-treated with Panobinostat co-treated with dorsomorphin co-treated with 4-(5-benzo(1,3)dioxol-5-yl-4-pyridin-2-yl-1H-imidazol-2-yl)benzamide] results in increased expression of SLC35D3 mRNA (PMID 27188386)
- [NOG protein co-treated with Panobinostat co-treated with dorsomorphin co-treated with 4-(5-benzo(1,3)dioxol-5-yl-4-pyridin-2-yl-1H-imidazol-2-yl)benzamide] results in increased expression of SLC35F2 mRNA (PMID 27188386)
- [NOG protein co-treated with Panobinostat co-treated with dorsomorphin co-treated with 4-(5-benzo(1,3)dioxol-5-yl-4-pyridin-2-yl-1H-imidazol-2-yl)benzamide] results in increased expression of SLC35G2 mRNA (PMID 27188386)
- [NOG protein co-treated with Panobinostat co-treated with dorsomorphin co-treated with 4-(5-benzo(1,3)dioxol-5-yl-4-pyridin-2-yl-1H-imidazol-2-yl)benzamide] results in increased expression of SLC38A6 mRNA (PMID 27188386)
- [NOG protein co-treated with Panobinostat co-treated with dorsomorphin co-treated with 4-(5-benzo(1,3)dioxol-5-yl-4-pyridin-2-yl-1H-imidazol-2-yl)benzamide] results in increased expression of SLC39A8 mRNA (PMID 27188386)
- [NOG protein co-treated with Panobinostat co-treated with dorsomorphin co-treated with 4-(5-benzo(1,3)dioxol-5-yl-4-pyridin-2-yl-1H-imidazol-2-yl)benzamide] results in increased expression of SLC40A1 mRNA (PMID 27188386)
- [NOG protein co-treated with Panobinostat co-treated with dorsomorphin co-treated with 4-(5-benzo(1,3)dioxol-5-yl-4-pyridin-2-yl-1H-imidazol-2-yl)benzamide] results in increased expression of SLC43A1 mRNA (PMID 27188386)
- [NOG protein co-treated with Panobinostat co-treated with dorsomorphin co-treated with 4-(5-benzo(1,3)dioxol-5-yl-4-pyridin-2-yl-1H-imidazol-2-yl)benzamide] results in increased expression of SLC52A3 mRNA (PMID 27188386)
- [NOG protein co-treated with Panobinostat co-treated with dorsomorphin co-treated with 4-(5-benzo(1,3)dioxol-5-yl-4-pyridin-2-yl-1H-imidazol-2-yl)benzamide] results in increased expression of SLC7A10 mRNA (PMID 27188386)
- [NOG protein co-treated with Panobinostat co-treated with dorsomorphin co-treated with 4-(5-benzo(1,3)dioxol-5-yl-4-pyridin-2-yl-1H-imidazol-2-yl)benzamide] results in increased expression of SLC7A11 mRNA (PMID 27188386)
- [NOG protein co-treated with Panobinostat co-treated with dorsomorphin co-treated with 4-(5-benzo(1,3)dioxol-5-yl-4-pyridin-2-yl-1H-imidazol-2-yl)benzamide] results in increased expression of SLC7A5 mRNA (PMID 27188386)
- [NOG protein co-treated with Panobinostat co-treated with dorsomorphin co-treated with 4-(5-benzo(1,3)dioxol-5-yl-4-pyridin-2-yl-1H-imidazol-2-yl)benzamide] results in increased expression of SLCO4C1 mRNA (PMID 27188386)
- [NOG protein co-treated with Panobinostat co-treated with dorsomorphin co-treated with 4-(5-benzo(1,3)dioxol-5-yl-4-pyridin-2-yl-1H-imidazol-2-yl)benzamide] results in increased expression of SLFN5 mRNA (PMID 27188386)
- [NOG protein co-treated with Panobinostat co-treated with dorsomorphin co-treated with 4-(5-benzo(1,3)dioxol-5-yl-4-pyridin-2-yl-1H-imidazol-2-yl)benzamide] results in increased expression of SLIT1 mRNA (PMID 27188386)
- [NOG protein co-treated with Panobinostat co-treated with dorsomorphin co-treated with 4-(5-benzo(1,3)dioxol-5-yl-4-pyridin-2-yl-1H-imidazol-2-yl)benzamide] results in increased expression of SLIT2 mRNA (PMID 27188386)
- [NOG protein co-treated with Panobinostat co-treated with dorsomorphin co-treated with 4-(5-benzo(1,3)dioxol-5-yl-4-pyridin-2-yl-1H-imidazol-2-yl)benzamide] results in increased expression of SLIT3 mRNA (PMID 27188386)
- [NOG protein co-treated with Panobinostat co-treated with dorsomorphin co-treated with 4-(5-benzo(1,3)dioxol-5-yl-4-pyridin-2-yl-1H-imidazol-2-yl)benzamide] results in increased expression of SLITRK6 mRNA (PMID 27188386)
- [NOG protein co-treated with Panobinostat co-treated with dorsomorphin co-treated with 4-(5-benzo(1,3)dioxol-5-yl-4-pyridin-2-yl-1H-imidazol-2-yl)benzamide] results in increased expression of SMARCA2 mRNA (PMID 27188386)
- [NOG protein co-treated with Panobinostat co-treated with dorsomorphin co-treated with 4-(5-benzo(1,3)dioxol-5-yl-4-pyridin-2-yl-1H-imidazol-2-yl)benzamide] results in increased expression of SMOC2 mRNA (PMID 27188386)
- [NOG protein co-treated with Panobinostat co-treated with dorsomorphin co-treated with 4-(5-benzo(1,3)dioxol-5-yl-4-pyridin-2-yl-1H-imidazol-2-yl)benzamide] results in increased expression of SMPDL3A mRNA (PMID 27188386)
- [NOG protein co-treated with Panobinostat co-treated with dorsomorphin co-treated with 4-(5-benzo(1,3)dioxol-5-yl-4-pyridin-2-yl-1H-imidazol-2-yl)benzamide] results in increased expression of SMYD2 mRNA (PMID 27188386)
- [NOG protein co-treated with Panobinostat co-treated with dorsomorphin co-treated with 4-(5-benzo(1,3)dioxol-5-yl-4-pyridin-2-yl-1H-imidazol-2-yl)benzamide] results in increased expression of SNAI2 mRNA (PMID 27188386)
- [NOG protein co-treated with Panobinostat co-treated with dorsomorphin co-treated with 4-(5-benzo(1,3)dioxol-5-yl-4-pyridin-2-yl-1H-imidazol-2-yl)benzamide] results in increased expression of SNAP25 mRNA (PMID 27188386)
- [NOG protein co-treated with Panobinostat co-treated with dorsomorphin co-treated with 4-(5-benzo(1,3)dioxol-5-yl-4-pyridin-2-yl-1H-imidazol-2-yl)benzamide] results in increased expression of SOCS1 mRNA (PMID 27188386)
- [NOG protein co-treated with Panobinostat co-treated with dorsomorphin co-treated with 4-(5-benzo(1,3)dioxol-5-yl-4-pyridin-2-yl-1H-imidazol-2-yl)benzamide] results in increased expression of SOCS2 mRNA (PMID 27188386)
- [NOG protein co-treated with Panobinostat co-treated with dorsomorphin co-treated with 4-(5-benzo(1,3)dioxol-5-yl-4-pyridin-2-yl-1H-imidazol-2-yl)benzamide] results in increased expression of SOST mRNA (PMID 27188386)
- [NOG protein co-treated with Panobinostat co-treated with dorsomorphin co-treated with 4-(5-benzo(1,3)dioxol-5-yl-4-pyridin-2-yl-1H-imidazol-2-yl)benzamide] results in increased expression of SOX10 mRNA (PMID 27188386)
- [NOG protein co-treated with Panobinostat co-treated with dorsomorphin co-treated with 4-(5-benzo(1,3)dioxol-5-yl-4-pyridin-2-yl-1H-imidazol-2-yl)benzamide] results in increased expression of SOX8 mRNA (PMID 27188386)
- [NOG protein co-treated with Panobinostat co-treated with dorsomorphin co-treated with 4-(5-benzo(1,3)dioxol-5-yl-4-pyridin-2-yl-1H-imidazol-2-yl)benzamide] results in increased expression of SOX9 mRNA (PMID 27188386)
- [NOG protein co-treated with Panobinostat co-treated with dorsomorphin co-treated with 4-(5-benzo(1,3)dioxol-5-yl-4-pyridin-2-yl-1H-imidazol-2-yl)benzamide] results in increased expression of SP140L mRNA (PMID 27188386)
- [NOG protein co-treated with Panobinostat co-treated with dorsomorphin co-treated with 4-(5-benzo(1,3)dioxol-5-yl-4-pyridin-2-yl-1H-imidazol-2-yl)benzamide] results in increased expression of SP5 mRNA (PMID 27188386)
- [NOG protein co-treated with Panobinostat co-treated with dorsomorphin co-treated with 4-(5-benzo(1,3)dioxol-5-yl-4-pyridin-2-yl-1H-imidazol-2-yl)benzamide] results in increased expression of SP6 mRNA (PMID 27188386)
- [NOG protein co-treated with Panobinostat co-treated with dorsomorphin co-treated with 4-(5-benzo(1,3)dioxol-5-yl-4-pyridin-2-yl-1H-imidazol-2-yl)benzamide] results in increased expression of SPAG1 mRNA (PMID 27188386)
- [NOG protein co-treated with Panobinostat co-treated with dorsomorphin co-treated with 4-(5-benzo(1,3)dioxol-5-yl-4-pyridin-2-yl-1H-imidazol-2-yl)benzamide] results in increased expression of SPHK1 mRNA (PMID 27188386)
- [NOG protein co-treated with Panobinostat co-treated with dorsomorphin co-treated with 4-(5-benzo(1,3)dioxol-5-yl-4-pyridin-2-yl-1H-imidazol-2-yl)benzamide] results in increased expression of SPINK1 mRNA (PMID 27188386)
- [NOG protein co-treated with Panobinostat co-treated with dorsomorphin co-treated with 4-(5-benzo(1,3)dioxol-5-yl-4-pyridin-2-yl-1H-imidazol-2-yl)benzamide] results in increased expression of SPINK2 mRNA (PMID 27188386)
- [NOG protein co-treated with Panobinostat co-treated with dorsomorphin co-treated with 4-(5-benzo(1,3)dioxol-5-yl-4-pyridin-2-yl-1H-imidazol-2-yl)benzamide] results in increased expression of SPP1 mRNA (PMID 27188386)
- [NOG protein co-treated with Panobinostat co-treated with dorsomorphin co-treated with 4-(5-benzo(1,3)dioxol-5-yl-4-pyridin-2-yl-1H-imidazol-2-yl)benzamide] results in increased expression of SPSB4 mRNA (PMID 27188386)
- [NOG protein co-treated with Panobinostat co-treated with dorsomorphin co-treated with 4-(5-benzo(1,3)dioxol-5-yl-4-pyridin-2-yl-1H-imidazol-2-yl)benzamide] results in increased expression of SQOR mRNA (PMID 27188386)
- [NOG protein co-treated with Panobinostat co-treated with dorsomorphin co-treated with 4-(5-benzo(1,3)dioxol-5-yl-4-pyridin-2-yl-1H-imidazol-2-yl)benzamide] results in increased expression of SST mRNA (PMID 27188386)
- [NOG protein co-treated with Panobinostat co-treated with dorsomorphin co-treated with 4-(5-benzo(1,3)dioxol-5-yl-4-pyridin-2-yl-1H-imidazol-2-yl)benzamide] results in increased expression of ST14 mRNA (PMID 27188386)
- [NOG protein co-treated with Panobinostat co-treated with dorsomorphin co-treated with 4-(5-benzo(1,3)dioxol-5-yl-4-pyridin-2-yl-1H-imidazol-2-yl)benzamide] results in increased expression of ST3GAL1 mRNA (PMID 27188386)
- [NOG protein co-treated with Panobinostat co-treated with dorsomorphin co-treated with 4-(5-benzo(1,3)dioxol-5-yl-4-pyridin-2-yl-1H-imidazol-2-yl)benzamide] results in increased expression of ST6GALNAC2 mRNA (PMID 27188386)
- [NOG protein co-treated with Panobinostat co-treated with dorsomorphin co-treated with 4-(5-benzo(1,3)dioxol-5-yl-4-pyridin-2-yl-1H-imidazol-2-yl)benzamide] results in increased expression of STAM2 mRNA (PMID 27188386)
- [NOG protein co-treated with Panobinostat co-treated with dorsomorphin co-treated with 4-(5-benzo(1,3)dioxol-5-yl-4-pyridin-2-yl-1H-imidazol-2-yl)benzamide] results in increased expression of STAT6 mRNA (PMID 27188386)
- [NOG protein co-treated with Panobinostat co-treated with dorsomorphin co-treated with 4-(5-benzo(1,3)dioxol-5-yl-4-pyridin-2-yl-1H-imidazol-2-yl)benzamide] results in increased expression of STC1 mRNA (PMID 27188386)
- [NOG protein co-treated with Panobinostat co-treated with dorsomorphin co-treated with 4-(5-benzo(1,3)dioxol-5-yl-4-pyridin-2-yl-1H-imidazol-2-yl)benzamide] results in increased expression of STEAP1 mRNA (PMID 27188386)
- [NOG protein co-treated with Panobinostat co-treated with dorsomorphin co-treated with 4-(5-benzo(1,3)dioxol-5-yl-4-pyridin-2-yl-1H-imidazol-2-yl)benzamide] results in increased expression of STEAP3 mRNA (PMID 27188386)
- [NOG protein co-treated with Panobinostat co-treated with dorsomorphin co-treated with 4-(5-benzo(1,3)dioxol-5-yl-4-pyridin-2-yl-1H-imidazol-2-yl)benzamide] results in increased expression of STMN2 mRNA (PMID 27188386)
- [NOG protein co-treated with Panobinostat co-treated with dorsomorphin co-treated with 4-(5-benzo(1,3)dioxol-5-yl-4-pyridin-2-yl-1H-imidazol-2-yl)benzamide] results in increased expression of STOM mRNA (PMID 27188386)
- [NOG protein co-treated with Panobinostat co-treated with dorsomorphin co-treated with 4-(5-benzo(1,3)dioxol-5-yl-4-pyridin-2-yl-1H-imidazol-2-yl)benzamide] results in increased expression of STRA6 mRNA (PMID 27188386)
- [NOG protein co-treated with Panobinostat co-treated with dorsomorphin co-treated with 4-(5-benzo(1,3)dioxol-5-yl-4-pyridin-2-yl-1H-imidazol-2-yl)benzamide] results in increased expression of STYK1 mRNA (PMID 27188386)
- [NOG protein co-treated with Panobinostat co-treated with dorsomorphin co-treated with 4-(5-benzo(1,3)dioxol-5-yl-4-pyridin-2-yl-1H-imidazol-2-yl)benzamide] results in increased expression of SULT1A1 mRNA (PMID 27188386)
- [NOG protein co-treated with Panobinostat co-treated with dorsomorphin co-treated with 4-(5-benzo(1,3)dioxol-5-yl-4-pyridin-2-yl-1H-imidazol-2-yl)benzamide] results in increased expression of SULT1A2 mRNA (PMID 27188386)
- [NOG protein co-treated with Panobinostat co-treated with dorsomorphin co-treated with 4-(5-benzo(1,3)dioxol-5-yl-4-pyridin-2-yl-1H-imidazol-2-yl)benzamide] results in increased expression of SULT1C2 mRNA (PMID 27188386)
- [NOG protein co-treated with Panobinostat co-treated with dorsomorphin co-treated with 4-(5-benzo(1,3)dioxol-5-yl-4-pyridin-2-yl-1H-imidazol-2-yl)benzamide] results in increased expression of SUSD2 mRNA (PMID 27188386)
- [NOG protein co-treated with Panobinostat co-treated with dorsomorphin co-treated with 4-(5-benzo(1,3)dioxol-5-yl-4-pyridin-2-yl-1H-imidazol-2-yl)benzamide] results in increased expression of SUSD3 mRNA (PMID 27188386)
- [NOG protein co-treated with Panobinostat co-treated with dorsomorphin co-treated with 4-(5-benzo(1,3)dioxol-5-yl-4-pyridin-2-yl-1H-imidazol-2-yl)benzamide] results in increased expression of SV2C mRNA (PMID 27188386)
- [NOG protein co-treated with Panobinostat co-treated with dorsomorphin co-treated with 4-(5-benzo(1,3)dioxol-5-yl-4-pyridin-2-yl-1H-imidazol-2-yl)benzamide] results in increased expression of SYK mRNA (PMID 27188386)
- [NOG protein co-treated with Panobinostat co-treated with dorsomorphin co-treated with 4-(5-benzo(1,3)dioxol-5-yl-4-pyridin-2-yl-1H-imidazol-2-yl)benzamide] results in increased expression of SYNE1 mRNA (PMID 27188386)
- [NOG protein co-treated with Panobinostat co-treated with dorsomorphin co-treated with 4-(5-benzo(1,3)dioxol-5-yl-4-pyridin-2-yl-1H-imidazol-2-yl)benzamide] results in increased expression of SYNE3 mRNA (PMID 27188386)
- [NOG protein co-treated with Panobinostat co-treated with dorsomorphin co-treated with 4-(5-benzo(1,3)dioxol-5-yl-4-pyridin-2-yl-1H-imidazol-2-yl)benzamide] results in increased expression of SYNGR1 mRNA (PMID 27188386)
- [NOG protein co-treated with Panobinostat co-treated with dorsomorphin co-treated with 4-(5-benzo(1,3)dioxol-5-yl-4-pyridin-2-yl-1H-imidazol-2-yl)benzamide] results in increased expression of SYNPR mRNA (PMID 27188386)
- [NOG protein co-treated with Panobinostat co-treated with dorsomorphin co-treated with 4-(5-benzo(1,3)dioxol-5-yl-4-pyridin-2-yl-1H-imidazol-2-yl)benzamide] results in increased expression of SYT4 mRNA (PMID 27188386)
- [NOG protein co-treated with Panobinostat co-treated with dorsomorphin co-treated with 4-(5-benzo(1,3)dioxol-5-yl-4-pyridin-2-yl-1H-imidazol-2-yl)benzamide] results in increased expression of SYT7 mRNA (PMID 27188386)
- [NOG protein co-treated with Panobinostat co-treated with dorsomorphin co-treated with 4-(5-benzo(1,3)dioxol-5-yl-4-pyridin-2-yl-1H-imidazol-2-yl)benzamide] results in increased expression of SYTL4 mRNA (PMID 27188386)
- [NOG protein co-treated with Panobinostat co-treated with dorsomorphin co-treated with 4-(5-benzo(1,3)dioxol-5-yl-4-pyridin-2-yl-1H-imidazol-2-yl)benzamide] results in increased expression of TACC1 mRNA (PMID 27188386)
- [NOG protein co-treated with Panobinostat co-treated with dorsomorphin co-treated with 4-(5-benzo(1,3)dioxol-5-yl-4-pyridin-2-yl-1H-imidazol-2-yl)benzamide] results in increased expression of TACSTD2 mRNA (PMID 27188386)
- [NOG protein co-treated with Panobinostat co-treated with dorsomorphin co-treated with 4-(5-benzo(1,3)dioxol-5-yl-4-pyridin-2-yl-1H-imidazol-2-yl)benzamide] results in increased expression of TAGLN2 mRNA (PMID 27188386)
- [NOG protein co-treated with Panobinostat co-treated with dorsomorphin co-treated with 4-(5-benzo(1,3)dioxol-5-yl-4-pyridin-2-yl-1H-imidazol-2-yl)benzamide] results in increased expression of TANC1 mRNA (PMID 27188386)
- [NOG protein co-treated with Panobinostat co-treated with dorsomorphin co-treated with 4-(5-benzo(1,3)dioxol-5-yl-4-pyridin-2-yl-1H-imidazol-2-yl)benzamide] results in increased expression of TARS1 mRNA (PMID 27188386)
- [NOG protein co-treated with Panobinostat co-treated with dorsomorphin co-treated with 4-(5-benzo(1,3)dioxol-5-yl-4-pyridin-2-yl-1H-imidazol-2-yl)benzamide] results in increased expression of TC2N mRNA (PMID 27188386)
- [NOG protein co-treated with Panobinostat co-treated with dorsomorphin co-treated with 4-(5-benzo(1,3)dioxol-5-yl-4-pyridin-2-yl-1H-imidazol-2-yl)benzamide] results in increased expression of TDRP mRNA (PMID 27188386)
- [NOG protein co-treated with Panobinostat co-treated with dorsomorphin co-treated with 4-(5-benzo(1,3)dioxol-5-yl-4-pyridin-2-yl-1H-imidazol-2-yl)benzamide] results in increased expression of TENM2 mRNA (PMID 27188386)
- [NOG protein co-treated with Panobinostat co-treated with dorsomorphin co-treated with 4-(5-benzo(1,3)dioxol-5-yl-4-pyridin-2-yl-1H-imidazol-2-yl)benzamide] results in increased expression of TENT5B mRNA (PMID 27188386)
- [NOG protein co-treated with Panobinostat co-treated with dorsomorphin co-treated with 4-(5-benzo(1,3)dioxol-5-yl-4-pyridin-2-yl-1H-imidazol-2-yl)benzamide] results in increased expression of TES mRNA (PMID 27188386)
- [NOG protein co-treated with Panobinostat co-treated with dorsomorphin co-treated with 4-(5-benzo(1,3)dioxol-5-yl-4-pyridin-2-yl-1H-imidazol-2-yl)benzamide] results in increased expression of TFAP2A mRNA (PMID 27188386)
- [NOG protein co-treated with Panobinostat co-treated with dorsomorphin co-treated with 4-(5-benzo(1,3)dioxol-5-yl-4-pyridin-2-yl-1H-imidazol-2-yl)benzamide] results in increased expression of TFAP2B mRNA (PMID 27188386)
- [NOG protein co-treated with Panobinostat co-treated with dorsomorphin co-treated with 4-(5-benzo(1,3)dioxol-5-yl-4-pyridin-2-yl-1H-imidazol-2-yl)benzamide] results in increased expression of TFAP2C mRNA (PMID 27188386)
- [NOG protein co-treated with Panobinostat co-treated with dorsomorphin co-treated with 4-(5-benzo(1,3)dioxol-5-yl-4-pyridin-2-yl-1H-imidazol-2-yl)benzamide] results in increased expression of TFCP2L1 mRNA (PMID 27188386)
- [NOG protein co-treated with Panobinostat co-treated with dorsomorphin co-treated with 4-(5-benzo(1,3)dioxol-5-yl-4-pyridin-2-yl-1H-imidazol-2-yl)benzamide] results in increased expression of TFPI2 mRNA (PMID 27188386)
- [NOG protein co-treated with Panobinostat co-treated with dorsomorphin co-treated with 4-(5-benzo(1,3)dioxol-5-yl-4-pyridin-2-yl-1H-imidazol-2-yl)benzamide] results in increased expression of TFPI mRNA (PMID 27188386)
- [NOG protein co-treated with Panobinostat co-treated with dorsomorphin co-treated with 4-(5-benzo(1,3)dioxol-5-yl-4-pyridin-2-yl-1H-imidazol-2-yl)benzamide] results in increased expression of TGFB1I1 mRNA (PMID 27188386)
- [NOG protein co-treated with Panobinostat co-treated with dorsomorphin co-treated with 4-(5-benzo(1,3)dioxol-5-yl-4-pyridin-2-yl-1H-imidazol-2-yl)benzamide] results in increased expression of THBS2 mRNA (PMID 27188386)
- [NOG protein co-treated with Panobinostat co-treated with dorsomorphin co-treated with 4-(5-benzo(1,3)dioxol-5-yl-4-pyridin-2-yl-1H-imidazol-2-yl)benzamide] results in increased expression of THRB mRNA (PMID 27188386)
- [NOG protein co-treated with Panobinostat co-treated with dorsomorphin co-treated with 4-(5-benzo(1,3)dioxol-5-yl-4-pyridin-2-yl-1H-imidazol-2-yl)benzamide] results in increased expression of TKTL1 mRNA (PMID 27188386)
- [NOG protein co-treated with Panobinostat co-treated with dorsomorphin co-treated with 4-(5-benzo(1,3)dioxol-5-yl-4-pyridin-2-yl-1H-imidazol-2-yl)benzamide] results in increased expression of TMC5 mRNA (PMID 27188386)
- [NOG protein co-treated with Panobinostat co-treated with dorsomorphin co-treated with 4-(5-benzo(1,3)dioxol-5-yl-4-pyridin-2-yl-1H-imidazol-2-yl)benzamide] results in increased expression of TMED5 mRNA (PMID 27188386)
- [NOG protein co-treated with Panobinostat co-treated with dorsomorphin co-treated with 4-(5-benzo(1,3)dioxol-5-yl-4-pyridin-2-yl-1H-imidazol-2-yl)benzamide] results in increased expression of TMEM125 mRNA (PMID 27188386)
- [NOG protein co-treated with Panobinostat co-treated with dorsomorphin co-treated with 4-(5-benzo(1,3)dioxol-5-yl-4-pyridin-2-yl-1H-imidazol-2-yl)benzamide] results in increased expression of TMEM144 mRNA (PMID 27188386)
- [NOG protein co-treated with Panobinostat co-treated with dorsomorphin co-treated with 4-(5-benzo(1,3)dioxol-5-yl-4-pyridin-2-yl-1H-imidazol-2-yl)benzamide] results in increased expression of TMEM154 mRNA (PMID 27188386)
- [NOG protein co-treated with Panobinostat co-treated with dorsomorphin co-treated with 4-(5-benzo(1,3)dioxol-5-yl-4-pyridin-2-yl-1H-imidazol-2-yl)benzamide] results in increased expression of TMEM30B mRNA (PMID 27188386)
- [NOG protein co-treated with Panobinostat co-treated with dorsomorphin co-treated with 4-(5-benzo(1,3)dioxol-5-yl-4-pyridin-2-yl-1H-imidazol-2-yl)benzamide] results in increased expression of TMEM64 mRNA (PMID 27188386)
- [NOG protein co-treated with Panobinostat co-treated with dorsomorphin co-treated with 4-(5-benzo(1,3)dioxol-5-yl-4-pyridin-2-yl-1H-imidazol-2-yl)benzamide] results in increased expression of TMOD2 mRNA (PMID 27188386)
- [NOG protein co-treated with Panobinostat co-treated with dorsomorphin co-treated with 4-(5-benzo(1,3)dioxol-5-yl-4-pyridin-2-yl-1H-imidazol-2-yl)benzamide] results in increased expression of TMPRSS11E mRNA (PMID 27188386)
- [NOG protein co-treated with Panobinostat co-treated with dorsomorphin co-treated with 4-(5-benzo(1,3)dioxol-5-yl-4-pyridin-2-yl-1H-imidazol-2-yl)benzamide] results in increased expression of TMT1A mRNA (PMID 27188386)
- [NOG protein co-treated with Panobinostat co-treated with dorsomorphin co-treated with 4-(5-benzo(1,3)dioxol-5-yl-4-pyridin-2-yl-1H-imidazol-2-yl)benzamide] results in increased expression of TNFRSF11B mRNA (PMID 27188386)
- [NOG protein co-treated with Panobinostat co-treated with dorsomorphin co-treated with 4-(5-benzo(1,3)dioxol-5-yl-4-pyridin-2-yl-1H-imidazol-2-yl)benzamide] results in increased expression of TNFRSF12A mRNA (PMID 27188386)
- [NOG protein co-treated with Panobinostat co-treated with dorsomorphin co-treated with 4-(5-benzo(1,3)dioxol-5-yl-4-pyridin-2-yl-1H-imidazol-2-yl)benzamide] results in increased expression of TNFSF11 mRNA (PMID 27188386)
- [NOG protein co-treated with Panobinostat co-treated with dorsomorphin co-treated with 4-(5-benzo(1,3)dioxol-5-yl-4-pyridin-2-yl-1H-imidazol-2-yl)benzamide] results in increased expression of TNFSF9 mRNA (PMID 27188386)
- [NOG protein co-treated with Panobinostat co-treated with dorsomorphin co-treated with 4-(5-benzo(1,3)dioxol-5-yl-4-pyridin-2-yl-1H-imidazol-2-yl)benzamide] results in increased expression of TNIK mRNA (PMID 27188386)
- [NOG protein co-treated with Panobinostat co-treated with dorsomorphin co-treated with 4-(5-benzo(1,3)dioxol-5-yl-4-pyridin-2-yl-1H-imidazol-2-yl)benzamide] results in increased expression of TNN mRNA (PMID 27188386)
- [NOG protein co-treated with Panobinostat co-treated with dorsomorphin co-treated with 4-(5-benzo(1,3)dioxol-5-yl-4-pyridin-2-yl-1H-imidazol-2-yl)benzamide] results in increased expression of TOX mRNA (PMID 27188386)
- [NOG protein co-treated with Panobinostat co-treated with dorsomorphin co-treated with 4-(5-benzo(1,3)dioxol-5-yl-4-pyridin-2-yl-1H-imidazol-2-yl)benzamide] results in increased expression of TPD52L1 mRNA (PMID 27188386)
